Pathway: lipoprotein biosynthesis (signal peptide cleavage)
Organism: Trichormus variabilis (strain ATCC 29413 / PCC 7937) (Anabaena variabilis)

Class: Protein modification

Member: Lipoprotein signal peptidase, gene lspA (Ava_2475), UniProt Q3MA96, EC 3.4.23.36
  Release of signal peptides from bacterial membrane prolipoproteins. Hydrolyzes -Xaa-Yaa-Zaa-|-(S,diacylglyceryl)Cys-, in which Xaa is hydrophobic (preferably Leu), and Yaa (Ala or Ser) and Zaa (Gly or Ala) have small, neutral side chains.
  Location: Cell inner membrane; Multi-pass membrane protein
  Function: This protein specifically catalyzes the removal of signal peptides from prolipoproteins.
  Evidence for the pathway: by sequence model
